MNXR177741: RXN0-6527.c

Reaction: rRNA-Holder (MNXM681211) = 2 ssRNAs (MNXM733352)
Not balanced or not checked.
EC numbers: 3.1.27.6 (Transferred entry: 4.6.1.21)

The same reaction in each source database:
- ModelSEED rxn26425 (RXN0-6527.c): rRNA-Holder = 2 ssRNAs
- ModelSEED rxn26426 (RXN0-6527.p): rRNA-Holder = 2 ssRNAs
